Pathway: S-adenosylmethioninamine biosynthesis
Organism: Salmonella paratyphi B (strain ATCC BAA-1250 / SPB7)

Class: Amine and polyamine biosynthesis

Sub-pathway: S-adenosylmethioninamine from S-adenosyl-L-methionine
Step 1 of 1: S-adenosylmethionine decarboxylase proenzyme, gene speD (SPAB_00204), UniProt A9MZR1, EC 4.1.1.50
  S-adenosyl-L-methionine + H(+) = S-adenosyl 3-(methylsulfanyl)propylamine + CO2 [RHEA:15981]
  Cofactors: pyruvate
  Evidence for the pathway: by sequence model
